Type IA glycolipid
KEGG glycan G00042
Also called: (Gal)2 (GalNAc)1 (Glc)1 (GlcNAc)1 (LFuc)1 (Cer)1

Properties:
Mass: 1039 (Cer)
Composition: (Gal)2 (GalNAc)1 (Glc)1 (GlcNAc)1 (LFuc)1 (Cer)1

Pathways:
Glycosphingolipid biosynthesis - lacto and neolacto series (map00601)
Metabolic pathways (map01100)

Networks:
Blood group carbohydrate antigen biosynthesis (nt06035)

Classification:
Lipids > SP  Sphingolipids > SP05 Neutral glycosphingolipids > SP0504 Galbeta1-3GlcNAcbeta1-3Galbeta1-4Glc- (Lacto series)
Blood groups and carbohydrate antigens [br08110.html] > ABO blood group
Glycan epitopes [br08111.html]

Comment:
Same as: C06132

References:
Larson G et al. Degradation of human intestinal glycosphingolipids by extracellular glycosidases from mucin-degrading bacteria of the human fecal flora. J Biol Chem 263:10790-8 (1988) PMID:3392043
